Landscape of Genetic Mutations in Appendiceal Cancers
Landscape of Genetic Mutations in Appendiceal Cancers. Marian Constantin, et al. Cancers (Basel). 2023 Jul;15(14). PMC10377024, F4

Receptors of PI3K–PKB/AKT, JAK–STAT, and RAS–RAF–MEK–ERK signaling pathways in cancer, pointing out the appendiceal cancer types in which the most important members are mutated (adapted from KEGG Pathways, 2020 [14])

Candidate Homo sapiens genes, from OCR of the figure and alias matching: EGFR, TGFA, EGF, FLT3, HGF
